MNXR117068: hydroxyneurosporene desaturase

Reaction: rhodopin + Acceptor = (3E)-3,4-didehydrorhodopin + a reduced two electron carrier
Not balanced or not checked.
EC numbers: 1.3.99.27 (1-hydroxycarotenoid 3,4-desaturase)

The same reaction in each source database:
- MetaCyc RXN-11647: rhodopin + an oxidized electron carrier => 3,4-didehydrorhodopin + a reduced two electron carrier
- ModelSEED rxn22018 (hydroxyneurosporene desaturase; 1-hydroxy-1,2-dihydrolycopene:acceptor oxidoreductase; 1-hydroxy-carotenoid 3,4-dehydrogenase; 1-hydroxycarotenoid 3,4-desaturase; CrtD; RXN-11647.c; carotenoid 3,4-dehydrogenase): Rhodopin + Acceptor = 3,4-Dehydrorhodopin + Donor-H2
